Target: P0DOX3
Organism: Homo sapiens
Identifier: P0DOX3
Protein name: Immunoglobulin delta heavy chain

Regulation collected from pathway and interaction resources:
- ARID3A (AT-rich interactive domain-containing protein 3A) induces transcription of P0DOX3 [SIGNOR; PMID 16738337]

Intercellular roles and location: ecm, plasma membrane, secreted